One subsystem of Torres2019 - Contextualized P. pastoris GSMM under glucose growth and various oxygenation levels (BioModels MODEL1910040001), a genome-scale metabolic model of Komagataella pastoris: 1 reaction.

- H+ + ATP + Pantetheine 4'-phosphate → Diphosphate + Dephospho-CoA in the mitochondria. panthetheine-phosphate adenylyltransferase (EC 2.7.7.3), no gene assigned.

Subsystem: Pantothenate and COA Biosynthesis